Fleshy fruit ripening: from transcription factors to epigenetic modifications
Regulation of fleshy fruit ripening: from transcription factors to epigenetic modifications. Xiuming Li, et al. Hortic Res. 2022;9:uhac013. PMC9035223, F1

Schematic representation of ripening-related TFs interacting with environmental and hormonal signals to regulate tomato fruit ripening. Rounded rectangles represent TFs and signaling components. Ethylene-dependent TFs are shown in bright orange, ethylene-independent TFs are shown in light green, while ethylene-dependent and -independent TFs are shown in light yellow. The ripening master TFs RIN, TAGL, and FUL1/2 act together with ethylene to regulate almost every aspect of ripening. Meanwhile, RIN regulates fruit softening by directly targeting LOB1. TFs such as HB-1, NAC, NOR, NOR-like1, GRAS4/38, AREB, ARF2A/2B, and WRKY1 regulate fruit ripening by altering ethylene biosynthesis and responses. Carotenoid and chlorophyll contents during tomato ripening are indicated by green and red triangles, respectively. Chlorophyll accumulation and degradation is regulated by several TFs, including GLK1/2, TKN2/4, and ARFs, and this process is modulated by the interplay of auxin and light. BZR1, a brassinosteroid response TF, regulates chlorophyll accumulation via promoting GLK2 expression. Light promotes fruit colorization through HY5 and BBX20 proteins, and low temperatures regulate anthocyanin accumulation in a light-dependent signaling pathway and also in a way connecting with cold-induced CBF signaling.

Automatic matches of the figure's words to Homo sapiens gene names (unchecked): ARF4, ERF, MYB
